MNXR187808: reaction in the MetaNetX namespace

Reaction: Gibberellin A4 + Reduced flavin + O2 = Flavin + 16alpha,17-epoxy gibberellin A4 + H2O
Not balanced or not checked.

The same reaction in each source database:
- ModelSEED rxn48094: O2 + Gibberellin A4 + Reduced flavin = H2O + H+ + Flavin + 16alpha, 17-epoxy GA4
